Cyanidin 3-glucoside 5-caffeoylglucoside
KEGG compound C16372

Properties
- Formula: C36H37O19
- Exact mass: 773.1929
- Mol weight: 773.67

Reactions
- Cyanidin 3,5-O-diglucoside + Caffeoyl-CoA <=> Cyanidin 3-glucoside 5-caffeoylglucoside + CoA (R07931, EC 2.3.1.153)

Pathways
- Anthocyanin biosynthesis (map00942)

Classification
- Lipids > PK  Polyketides > PK12 Flavonoids > PK1201 Anthocyanidins
- Phytochemical compounds > Flavonoids > Flavonoids > Anthocyanidins and anthocyanins
- Glycosides > O-glycosides > Anthocyanin glycosides > Glycosylated cyanidin

Cross-references
- PubChem: 47205680
- ChEBI: 80478
- LIPIDMAPS: LMPK12010160
- KNApSAcK: C00006822
- NIKKAJI: J2.802.491F
